MNXR197615: reaction in the MetaNetX namespace

Reaction: 7-Methyl-2-hydroxy-6-oxoocta-2,4-dienoate = 3-isopropylcatechol + O2
Mass and charge balanced.
EC numbers: 1.13.11.M5

The same reaction in each source database:
- MetaCyc RXN-13155: 3-isopropylcatechol + dioxygen => 2-hydroxy-7-methyl-6-oxo-2,4-octadienoate + H+
